Ortholog: casein kinase 1, delta
KEGG ortholog K08959
Symbol: CSNK1D
EC: 2.7.11.1

[Pathways]
  Hedgehog signaling pathway (map04340)
  Hippo signaling pathway (map04390)
  Gap junction (map04540)
  Circadian rhythm (map04710)

[Diseases]
  Familial advanced sleep phase syndrome (H00688)

[Functional classification]
  KEGG Orthology (KO) > Brite Hierarchies > Protein families: metabolism > Protein kinases
  KEGG Orthology (KO) > Brite Hierarchies > Protein families: genetic information processing > Chromosome and associated proteins
  Enzymes > 2. Transferases > 2.7  Transferring phosphorus-containing groups > 2.7.11  Protein-serine/threonine kinases > 2.7.11.1  non-specific serine/threonine protein kinase
  Protein kinases > Serine/threonine kinases: CK1 group > CK1 family [OT]
  Chromosome and associated proteins > Eukaryotic type > Centrosome formation proteins > Kinases and associated factors

[Genes in model organisms]
  Homo sapiens (human): CSNK1D
  Mus musculus (house mouse): Csnk1d
  Rattus norvegicus (rat): Csnk1d
  Danio rerio (zebrafish): csnk1da, csnk1db

[References]
  Knippschild U et al. The casein kinase 1 family: participation in multiple cellular processes in eukaryotes. Cell Signal 17:675-89 (2005) doi:10.1016/j.cellsig.2004.12.011
  Price MA. CKI, there's more than one: casein kinase I family members in Wnt and Hedgehog signaling. Genes Dev 20:399-410 (2006) doi:10.1101/gad.1394306
  Greer YE and Rubin JS. Casein kinase 1 delta functions at the centrosome to mediate Wnt-3a-dependent neurite outgrowth. J Cell Biol 192:993-1004 (2011) doi:10.1083/jcb.201011111
